Organism: African swine fever virus (isolate Tick/Malawi/Lil 20-1/1983) (ASFV)

Member: mRNA-capping enzyme, gene Mal-109, UniProt Q65216, EC 3.6.1.74, 2.7.7.50, 2.1.1.56
  a 5'-end triphospho-ribonucleoside in mRNA + H2O => a 5'-end diphospho-ribonucleoside in mRNA + phosphate + H(+) [RHEA:67004]
  a 5'-end diphospho-ribonucleoside in mRNA + GTP + H(+) = a 5'-end (5'-triphosphoguanosine)-ribonucleoside in mRNA + diphosphate [RHEA:67012]
  a 5'-end (5'-triphosphoguanosine)-ribonucleoside in mRNA + S-adenosyl-L-methionine = a 5'-end (N(7)-methyl 5'-triphosphoguanosine)-ribonucleoside in mRNA + S-adenosyl-L-homocysteine [RHEA:67008]
  Location: Virion
  Function: Probably catalyzes the second reaction in the mRNA cap formation pathway (By similarity). Forms a covalent complex with GTP (By similarity).

Pathway: mRNA capping (mrna processing) in African swine fever virus (isolate Tick/Malawi/Lil 20-1/1983) (ASFV).
